PFHxSAmS: biotransformation pathway (enviPath, enviPath-PFAS-2025)

Transformation steps:
1. C[N+](C)(C)CCCNS(=O)(=O)C(C(C(C(C(C(F)(F)F)(F)F)(F)F)(F)F)(F)F)(F)F => CN(C)CCCNS(=O)(=O)C(C(C(C(C(C(F)(F)F)(F)F)(F)F)(F)F)(F)F)(F)F
2. C[N+](C)(C)CCCNS(=O)(=O)C(C(C(C(C(C(F)(F)F)(F)F)(F)F)(F)F)(F)F)(F)F => C(CNS(=O)(=O)C(C(C(C(C(C(F)(F)F)(F)F)(F)F)(F)F)(F)F)(F)F)C=O
3. CN(C)CCCNS(=O)(=O)C(C(C(C(C(C(F)(F)F)(F)F)(F)F)(F)F)(F)F)(F)F => CNCCCNS(=O)(=O)C(C(C(C(C(C(F)(F)F)(F)F)(F)F)(F)F)(F)F)(F)F
4. C(CNS(=O)(=O)C(C(C(C(C(C(F)(F)F)(F)F)(F)F)(F)F)(F)F)(F)F)C=O => C(CNS(=O)(=O)C(C(C(C(C(C(F)(F)F)(F)F)(F)F)(F)F)(F)F)(F)F)C(=O)O
5. CNCCCNS(=O)(=O)C(C(C(C(C(C(F)(F)F)(F)F)(F)F)(F)F)(F)F)(F)F => C(CN)CNS(=O)(=O)C(C(C(C(C(C(F)(F)F)(F)F)(F)F)(F)F)(F)F)(F)F
6. C(CNS(=O)(=O)C(C(C(C(C(C(F)(F)F)(F)F)(F)F)(F)F)(F)F)(F)F)C(=O)O => C(C(=O)O)NS(=O)(=O)C(C(C(C(C(C(F)(F)F)(F)F)(F)F)(F)F)(F)F)(F)F
7. C(C(=O)O)NS(=O)(=O)C(C(C(C(C(C(F)(F)F)(F)F)(F)F)(F)F)(F)F)(F)F => C(C(C(C(F)(F)S(=O)(=O)N)(F)F)(F)F)(C(C(F)(F)F)(F)F)(F)F
8. C(C(C(C(F)(F)S(=O)(=O)N)(F)F)(F)F)(C(C(F)(F)F)(F)F)(F)F => C(C(C(C(F)(F)S(=O)[O-])(F)F)(F)F)(C(C(F)(F)F)(F)F)(F)F
9. C(C(C(C(F)(F)S(=O)[O-])(F)F)(F)F)(C(C(F)(F)F)(F)F)(F)F => C(C(C(C(F)(F)S(=O)(=O)[O-])(F)F)(F)F)(C(C(F)(F)F)(F)F)(F)F